(R)-adrenaline biosynthesis: steps and enzymes across species

Class: Catecholamine biosynthesis. Curated in 6 organisms.

Sub-pathway: (R)-adrenaline from (R)-noradrenaline
Step 1 of 1:
- Phenylethanolamine N-methyltransferase (EC 2.1.1.28), 6 proteins: phenylethanolamine + S-adenosyl-L-methionine = N-methylphenylethanolamine + S-adenosyl-L-homocysteine + H(+); (R)-noradrenaline + S-adenosyl-L-methionine = (R)-adrenaline + S-adenosyl-L-homocysteine + H(+); (R)-normetanephrine + S-adenosyl-L-methionine = (R)-metanephrine + S-adenosyl-L-homocysteine + H(+); (R)-octopamine + S-adenosyl-L-methionine = (R)-synephrine + S-adenosyl-L-homocysteine + H(+)
